Mechanism of RME inhibiting the secretion of inflammatory factors by regulating the Dvl1/Wnt1/Beta-catenin/GSK-3B signaling pathway in the treatment of RA
Treatment of rheumatoid arthritis by Rhododendron molle G. Don: the anti-inflammatory mechanism of its extract was elucidated by network analysis combined with experimental verification. Wenya Mei, et al. BMC Complement Med Ther. 2025;25(NA). PMC12232070, F12

The mechanism of RME inhibiting the secretion of inflammatory factors by regulating the Dvl1/Wnt1/β-catenin/GSK-3β signaling pathway in the treatment of RA. (FZD: frizzled protein, LRP: low density lipoprotein-related receptor, TCF: T cytokine, LEF: lymphocyte enhancing factor)

Automatic matches of the figure's words to Homo sapiens gene names (unchecked): LRP5, LRP6, WNT1, DVL1, CTNNB1, APC
